Protein lipoylation via endogenous pathway in Clavispora lusitaniae (strain ATCC 42720) (Yeast) (Candida lusitaniae)

Class: Protein modification

Sub-pathway: protein N(6)-(lipoyl)lysine from octanoyl-[acyl-carrier-protein]
Step 2 of 2: Lipoyl synthase, mitochondrial, gene CLUG_04975, UniProt C4YA37, EC 2.8.1.8
  [[Fe-S] cluster scaffold protein carrying a second [4Fe-4S](2+) cluster] + N(6)-octanoyl-L-lysyl-[protein] + 2 oxidized [2Fe-2S]-[ferredoxin] + 2 S-adenosyl-L-methionine + 4 H(+) = [[Fe-S] cluster scaffold protein] + N(6)-[(R)-dihydrolipoyl]-L-lysyl-[protein] + 4 Fe(3+) + 2 hydrogen sulfide + 2 5'-deoxyadenosine + 2 L-methionine + 2 reduced [2Fe-2S]-[ferredoxin] [RHEA:16585]
  Cofactors: [4Fe-4S] cluster
  Location: Mitochondrion
  Function: Catalyzes the radical-mediated insertion of two sulfur atoms into the C-6 and C-8 positions of the octanoyl moiety bound to the lipoyl domains of lipoate-dependent enzymes, thereby converting the octanoylated domains into lipoylated derivatives.
  Evidence for the pathway: by sequence model
